Reaction: CTP + 1,2-dihexadec-9-enoyl-sn-glycerol 3-phosphate = diphosphate + CDP-1,2-dihexadec-9-enoylglycerol
Mass and charge balanced.

The same reaction in each source database:
- BiGG: CDP-1,2-dihexadec-9-enoylglycerol + Diphosphate = CTP C9H12N3O14P3 + H+ + 1,2-dihexadec-9-enoyl-sn-glycerol 3-phosphate

Names: CDP-diacylglycerol synthetase (n-C16:1); phosphatidate cytidylyltransferase
EC numbers: 2.7.7.41 (phosphatidate cytidylyltransferase)
Source identifiers: BiGG DASYN161
MetaNetX MNXR153308
